superpathway of fatty acid biosynthesis II (plant)

Source: MetaCyc pathway diagram

Identifier: PWY-5156

Processes:
1. O2 + 2 H+ + 2 a reduced ferredoxin [iron-sulfur] cluster + a stearoyl-[acp] => 2 H2O + 2 an oxidized ferredoxin [iron-sulfur] cluster + an oleoyl-[acp]
   catalysed by: acyl-[acyl-carrier-protein] 4/9-desaturase; stearoyl-[acp] 9-desaturase + catalase (needs or is activated by binuclear non-heme iron cluster [plastid])
2. H2O + an oleoyl-[acp] => oleate + acyl-carrier protein + H+
3. H2O + a dodecanoyl-[acp] => H+ + laurate + acyl-carrier protein
4. H2O + a stearoyl-[acp] => stearate + acyl-carrier protein + H+
5. H2O + a palmitoyl-[acp] => H+ + palmitate + acyl-carrier protein
   catalysed by: fatty acid synthase
6. acetyl-CoA + a [carboxyl-carrier protein dimer]-N6-carboxybiotinyl-L-lysine => a [biotin carboxyl-carrier-protein dimer]-N6-biotinyl-L-lysine + malonyl-CoA
   catalysed by: acetyl-CoA carboxyltransferase (AccA, AccD); acetyl-CoA carboxylase 2; acyl CoA carboxylase holoenzyme (acyl CoA carboxylase biotin carboxyl carrier protein subunit, acyl CoA carboxylase biotin carboxylase subunit, acyl CoA carboxylase carboxyltransferase subunit); acyl CoA carboxylase (AccB, AccC, PccB) (needs or is activated by Mg2+) (inhibited by (R)-methylmalonyl-CoA, coenzyme A, succinyl-CoA, malonyl-CoA); acetyl-CoA carboxyltransferase (acetyl-CoA carboxyltransferase β subunit, At2g38040); acetyl-CoA carboxyltransferase (AccD, AccA) (inhibited by dethiobiotin, moiramide B, a pyrrolidine dione, an acyl-[acyl-carrier protein]); acetyl-CoA carboxylase 1; acetyl-/propionyl-coenzyme A carboxylase (AccA3, AccD6)
7. malonyl-CoA + acyl-carrier protein => coenzyme A + a malonyl-[acp]
   catalysed by: FabD (inhibited by N-ethylmaleimide, p-chloromercuribenzoate, coenzyme A, iodoacetamide, a malonyl-[acp], acetyl-CoA); malonyl-CoA:ACP transacylase; fatty acid synthase, β subunit; FabD; YOR221C; MCT [membrane]; [acyl-carrier protein] S-malonyltransferase; fatty acid synthase
8. acetyl-CoA + H+ + a malonyl-[acp] => an acetoacetyl-[acp] + coenzyme A + CO2
   catalysed by: KAS III; Fas; FabY; KASIII (inhibited by an acyl-[acyl-carrier protein], thiolactomycin)
9. NADPH + an acetoacetyl-[acp] + H+ => NADP+ + a (3R)-3-hydroxybutanoyl-[acp]
   catalysed by: fatty acid synthase; 3-oxoacyl-[acyl-carrier-protein] reductase, chloroplastic; Fas; fatty acid synthase, α subunit; YKL055C
10. a (3R)-3-hydroxybutanoyl-[acp] => a (2E)-but-2-enoyl-[acp] + H2O
   catalysed by: Fas; YHR067W [mitochondrion]; FabZ; fatty acid synthase; fatty acid synthase, β subunit
11. H+ + NADH + a (2E)-but-2-enoyl-[acp] => NAD+ + a butanoyl-[acp]
   catalysed by: enoyl-[acyl-carrier-protein] reductase [NADH], chloroplastic; Fas
12. a malonyl-[acp] + a butanoyl-[acp] + H+ => CO2 + acyl-carrier protein + a 3-oxohexanoyl-[acp]
   catalysed by: YER061C; KASI; Fas; 3-oxoacyl-[acyl-carrier-protein] synthase I, chloroplastic
13. NADPH + a 3-oxohexanoyl-[acp] + H+ => NADP+ + a (3R)-3-hydroxyhexanoyl-[acp]
   catalysed by: 3-oxoacyl-[acyl-carrier-protein] reductase, chloroplastic; Fas
14. a (3R)-3-hydroxyhexanoyl-[acp] => H2O + a (2E)-hex-2-enoyl-[acp]
   catalysed by: FabZ; 3-hydroxyacyl-[acp] dehydrase; Fas; fatty acid synthase; fatty acid synthase, β subunit
15. H+ + a (2E)-hex-2-enoyl-[acp] + NADH => a hexanoyl-[acp] + NAD+
   catalysed by: Fas; enoyl-[acyl-carrier-protein] reductase [NADH], chloroplastic
16. a malonyl-[acp] + H+ + a hexanoyl-[acp] => CO2 + acyl-carrier protein + a 3-oxooctanoyl-[acp]
   catalysed by: KASI; 3-oxoacyl-[acyl-carrier-protein] synthase I, chloroplastic; Fas
17. NADPH + H+ + a 3-oxooctanoyl-[acp] => a (3R)-3-hydroxyoctanoyl-[acp] + NADP+
   catalysed by: 3-oxoacyl-[acyl-carrier-protein] reductase, chloroplastic; Fas
18. a (3R)-3-hydroxyoctanoyl-[acp] => H2O + a (2E)-oct-2-enoyl-[acp]
   catalysed by: fatty acid synthase, β subunit; 3-hydroxyacyl-[acp] dehydrase; fatty acid synthase; Fas; FabZ
19. NADH + a (2E)-oct-2-enoyl-[acp] + H+ => an octanoyl-[acp] + NAD+
   catalysed by: Fas; enoyl-[acyl-carrier-protein] reductase [NADH], chloroplastic
20. H+ + a malonyl-[acp] + an octanoyl-[acp] => acyl-carrier protein + CO2 + a 3-oxodecanoyl-[acp]
   catalysed by: KASI; 3-oxoacyl-[acyl-carrier-protein] synthase I, chloroplastic; Fas
21. NADPH + a 3-oxodecanoyl-[acp] + H+ => NADP+ + a (3R)-3-hydroxydecanoyl-[acp]
   catalysed by: 3-oxoacyl-[acyl-carrier-protein] reductase, chloroplastic; Fas
22. a (3R)-3-hydroxydecanoyl-[acp] => a (2E)-dec-2-enoyl-[acp] + H2O
   catalysed by: FabZ; 3-hydroxyacyl-[acp] dehydrase; fatty acid synthase; FabN; fatty acid synthase, β subunit; Fas; FabA
23. H+ + NADH + a (2E)-dec-2-enoyl-[acp] => a decanoyl-[acp] + NAD+
   catalysed by: Fas; enoyl-[acyl-carrier-protein] reductase [NADH], chloroplastic
24. a malonyl-[acp] + H+ + a decanoyl-[acp] => a 3-oxododecanoyl-[acp] + CO2 + acyl-carrier protein
   catalysed by: Fas; 3-oxoacyl-[acyl-carrier-protein] synthase I, chloroplastic; KASI
25. H+ + NADPH + a 3-oxododecanoyl-[acp] => a (3R)-3-hydroxydodecanoyl-[acp] + NADP+
   catalysed by: 3-oxoacyl-[acyl-carrier-protein] reductase, chloroplastic; Fas
26. a (3R)-3-hydroxydodecanoyl-[acp] => H2O + a (2E)-dodec-2-enoyl-[acp]
   catalysed by: FabZ; 3-hydroxyacyl-[acp] dehydrase; Fas; fatty acid synthase; FabQ; fatty acid synthase, β subunit
27. a (2E)-dodec-2-enoyl-[acp] + H+ + NADH => NAD+ + a dodecanoyl-[acp]
   catalysed by: enoyl-[acyl-carrier-protein] reductase [NADH], chloroplastic; Fas
28. H+ + a dodecanoyl-[acp] + a malonyl-[acp] => acyl-carrier protein + a 3-oxotetradecanoyl-[acp] + CO2
   catalysed by: KASI; Fas; 3-oxoacyl-[acyl-carrier-protein] synthase I, chloroplastic
29. H+ + a 3-oxotetradecanoyl-[acp] + NADPH => a (3R)-3-hydroxytetradecanoyl-[acp] + NADP+
   catalysed by: Fas; 3-oxoacyl-[acyl-carrier-protein] reductase, chloroplastic
30. a (3R)-3-hydroxytetradecanoyl-[acp] => a (2E)-tetradec-2-enoyl-[acp] + H2O
   catalysed by: Fas; fatty acid synthase; FabZ; fatty acid synthase, β subunit; 3-hydroxyacyl-[acp] dehydrase
31. NADH + a (2E)-tetradec-2-enoyl-[acp] + H+ => a myristoyl-[acp] + NAD+
   catalysed by: Fas; enoyl-[acyl-carrier-protein] reductase [NADH], chloroplastic
32. a myristoyl-[acp] + H+ + a malonyl-[acp] => CO2 + a 3-oxohexadecanoyl-[acp] + acyl-carrier protein
   catalysed by: 3-oxoacyl-[acyl-carrier-protein] synthase I, chloroplastic; Fas; KASI
33. a 3-oxohexadecanoyl-[acp] + H+ + NADPH => a (3R)-3-hydroxyhexadecanoyl-[acp] + NADP+
   catalysed by: 3-oxoacyl-[acyl-carrier-protein] reductase, chloroplastic; Fas
34. a (3R)-3-hydroxyhexadecanoyl-[acp] => a (2E)-hexadec-2-enoyl-[acp] + H2O
   catalysed by: Fas; FabZ; fatty acid synthase, β subunit; fatty acid synthase
35. H+ + a (2E)-hexadec-2-enoyl-[acp] + NADH => a palmitoyl-[acp] + NAD+
   catalysed by: Fas; enoyl-[acyl-carrier-protein] reductase [NADH], chloroplastic
36. malonyl-CoA + H+ + a palmitoyl-[acp] => coenzyme A + a 3-oxooctadecanoyl-[acp] + CO2
   catalysed by: Fas; 3-ketoacyl-[acp] synthase 2, chloroplastic
37. NADPH + a 3-oxooctadecanoyl-[acp] + H+ => NADP+ + a (3R)-3-hydroxyoctadecanoyl-[acp]
   catalysed by: 3-oxoacyl-[acyl-carrier-protein] reductase, chloroplastic; Fas
38. a (3R)-3-hydroxyoctadecanoyl-[acp] => a (2E)-octadec-2-enoyl-[acp] + H2O
   catalysed by: Fas; fatty acid synthase, β subunit
39. a (2E)-octadec-2-enoyl-[acp] + NADH + H+ => a stearoyl-[acp] + NAD+
   catalysed by: Fas; enoyl-[acyl-carrier-protein] reductase [NADH], chloroplastic
40. ATP + coenzyme A + oleate => AMP + oleoyl-CoA + diphosphate
   catalysed by: long-chain acyl-CoA synthetase 9 [plastid envelope]; medium-chain acyl-CoA synthetase [peroxisomal membrane]; long-chain-fatty-acid--CoA ligase 1
41. coenzyme A + ATP + laurate => AMP + diphosphate + lauroyl-CoA
42. palmitate + coenzyme A + ATP => AMP + diphosphate + palmitoyl-CoA
   catalysed by: long-chain-fatty-acid--CoA ligase 1; FATP-2 [peroxisomal membrane]
43. stearate + ATP + coenzyme A => stearoyl-CoA + diphosphate + AMP
